THBS
Organism: Homo sapiens
Source: CellChatDB, pathway

Members (9):
1. CD36, CD47, COMP, SDC1, SDC4, THBS1, THBS2, THBS3, THBS4